Ribosome-associated complex
Organism: Homo sapiens
Complex Portal accession: CPX-2642
Also called: MPP11-Hsp70L1 complex

Chaperone complex involved in regulation of accurate translation termination and in folding or maintaining nascent polypeptides in a folding-competent state. RAC stimulates the ATPase activity of the ribosome-associated pool of Hsp70-type chaperones that bind to the nascent polypeptide chain.

Gene Ontology: chaperone complex (GO:0101031); protein folding chaperone (GO:0044183); unfolded protein binding (GO:0051082); protein folding (GO:0006457); ribosome binding (GO:0043022)

Components:
1. HSPA14 (Heat shock 70 kDa protein 14, UniProt Q0VDF9)
2. DNAJC2 (DnaJ homolog subfamily C member 2, UniProt Q99543)

Evidence: biological system reconstruction evidence based on inference from background scientific knowledge used in manual assertion (ECO:0005547)
References: PMID 16002468, PMID 30833456